MNXR198434: reaction in the MetaNetX namespace

Reaction: mupirocin C1 + H(+) + NADPH = NADP(+) + mupirocin F1
Mass and charge balanced.
Compounds:
- mupirocin C1 (MNXM1372376; seedM:cpd34831), C26H39O9, charge -1, SMILES C/C(=C\C(=O)OCCCCCCCCC(=O)[O-])C[C@@H]1OCC(CC2OC2[C@@H](C)[C@H](C)O)C(=O)C1=O
- H(+) (MNXM1; mnx:PROTON), H, charge 1, SMILES [H+]
- NADPH (MNXM738702; chebi:57783), C21H26N7O17P3, charge -4, SMILES NC(=O)C1=CN([C@@H]2O[C@H](COP(=O)([O-])OP(=O)([O-])OC[C@H]3O[C@@H](N4C=NC5=C4N=CN=C5N)[C@H](OP(=O)([O-])[O-])[C@@H]3O)[C@@H](O)[C@H]2O)C=CC1
- NADP(+) (MNXM5; chebi:58349), C21H25N7O17P3, charge -3, SMILES NC(=O)C1=CC=C[N+]([C@@H]2O[C@H](COP(=O)([O-])OP(=O)([O-])OC[C@H]3O[C@@H](N4C=NC5=C4N=CN=C5N)[C@H](OP(=O)([O-])[O-])[C@@H]3O)[C@@H](O)[C@H]2O)=C1
- mupirocin F1 (MNXM819122; metacycM:CPD-21462), C26H41O9, charge -1, SMILES C/C(=C\C(=O)OCCCCCCCCC(=O)[O-])C[C@@H]1OC[C@H](CC2OC2[C@@H](C)[C@H](C)O)C(=O)[C@H]1O

The same reaction in each source database:
- ModelSEED rxn42119: NADP + mupirocin F1 = NADPH + H+ + mupirocin C1
